MNXR166215: flavonol-3-O-glucoside L-rhamnosyltransferase

Reaction: UDP (MNXM1102128) + H(+) (MNXM1) + a flavonol 3-O-[alpha-L-rhamnosyl-(1->6)-beta-D-glucoside] (MNXM738385) = UDP-beta-L-rhamnose (MNXM1104675) + a flavonol 3-O-beta-D-glucoside (MNXM728226)
Mass and charge balanced.
EC numbers: 2.4.1.159 (flavonol-3-O-glucoside L-rhamnosyltransferase)

The same reaction in each source database:
- Rhea 22528: a flavonol 3-O-beta-D-glucoside + UDP-beta-L-rhamnose = a flavonol 3-O-[alpha-L-rhamnosyl-(1->6)-beta-D-glucoside] + UDP + H(+)
